Possible Homo sapiens genes, matched automatically to the figure's text: PHLDA3, GPX1, SRXN1, XBP1

Caption: Dual function of PHLDA3 as both an apoptosis inducer and inhibitor. (A) Under hypoxic conditions, p53 is activated through phosphorylation. This activation of p53 subsequently induces the expression of PHLDA3. Once expressed, PHLDA3 inactivates AKT, leading to the induction of apoptosis. (B) Upon ER stress, XBP1 upregulates PHLDA3, which suppresses pro-inflammatory pathways by inhibiting the expression of NFκB and iNOS, reducing the production of inflammatory mediators like nitric oxide (NO). Additionally, PHLDA3 helps alleviate oxidative stress by promoting the mRNA expression of key antioxidant genes, such as Gpx1 and Srxn1, which regulate ROS levels. Through these mechanisms, PHLDA3 supports β cell survival by preventing apoptosis induced by inflammation and oxidative damage
Paper: The Role of PHLDA3 in Cancer Progression and Its Potential as a Therapeutic Target. Walied A. Kamel, et al. Cancers (Basel). 2025 Apr;17(7). PMC11988131, F3
Pathway figure: Dual function of PHLDA3 as both an apoptosis inducer and inhibitor
